MNXR180571: JM_Cre_641

Reaction: L-threonine [side 1] + ATP [side 1] = L-threonine [side 2] + ADP [side 1]
Not balanced or not checked. Transport between compartments.
Compounds:
- L-threonine (MNXM142; chebi:57926), C4H9NO3, charge 0, SMILES C[C@@H](O)[C@H]([NH3+])C(=O)[O-]
- ATP (MNXM3; chebi:30616), C10H12N5O13P3, charge -4, SMILES NC1=NC=NC2=C1N=CN2[C@@H]1O[C@H](COP(=O)([O-])OP(=O)([O-])OP(=O)([O-])[O-])[C@@H](O)[C@H]1O
- ADP (MNXM40333; chebi:456216), C10H12N5O10P2, charge -3, SMILES NC1=NC=NC2=C1N=CN2[C@@H]1O[C@H](COP(=O)([O-])OP(=O)([O-])[O-])[C@@H](O)[C@H]1O

The same reaction in each source database:
- ModelSEED rxn34122 (JM_Cre_641): ATP [inside] + L-Threonine [inside] = ADP [inside] + L-Threonine [outside]
